Possible Mus musculus genes, matched automatically to the figure's text: Igf1, Igfbp1, Hk, Hif1a, Ped

Caption: Glycolytic pathways in tumor cells. Sketch of the most important glucose-degrading metabolic pathways in a tumor cell. Glucose uptake into the cytoplasm is accomplished via specific transpcorters (GLUTs) that are often overexpressed in tumor cells. Here the enzyme hexokinase (HK) phosphorylates glucose to glucose-6-phosphate (glucose-6-P). This metabolite either gets degraded to pyruvate via several intermediate steps of glycolysis or serves as the precursor for conversion into ribulose-5-phosphate in the oxidative part of the pentose phosphate pathway (PPP). In the PPP, CO2 gets released and the reducing equivalent NADPH is produced. The generated ribulose-5-phosphate either serves as the basis for de novo synthesis of nucleotides or is converted to various C3–C7 sugars through the transketolase/transaldolase reaction in the non-oxidative part of the PPP. Pyruvate, the end product of glycolysis, usually gets transported into the mitochondria, converted to acetyl-CoA and channeled into the TCA cycle for oxidative degradation. In case of insufficient oxygenation, dysfunctional mitochondria or metabolic reprogramming through hyperactivation of AKT–mTOR signaling, pyruvate is increasingly converted to lactate via the enzyme lactate dehydrogenase (LDH). Lactate gets transported out of the cell by monocarboxylate transporters (MCTs). The PI3K–AKT pathways increases glycolytic rate by the mechanisms depicted and described in the main text. Dashed arrows indicate several intermediate steps.
Paper: Dietary and pharmacological modification of the insulin/IGF-1 system: exploiting the full repertoire against cancer. R J Klement, et al. Oncogenesis. 2016 Feb;5(2):e193. PMC5154349, F3
Pathway figure: Glycolytic pathways in tumor cells
